5-phospho-alpha-D-ribose 1-diphosphate biosynthesis in Yersinia pestis

Class: Metabolic intermediate biosynthesis

Sub-pathway: 5-phospho-alpha-D-ribose 1-diphosphate from D-ribose 5-phosphate (route I)
Step 1 of 1: Ribose-phosphate pyrophosphokinase, gene prs (YPO2013), UniProt Q8ZEY2, EC 2.7.6.1
  D-ribose 5-phosphate + ATP = 5-phospho-alpha-D-ribose 1-diphosphate + AMP + H(+) [RHEA:15609]
  Cofactors: Mg(2+)
  Location: Cytoplasm
  Function: Involved in the biosynthesis of the central metabolite phospho-alpha-D-ribosyl-1-pyrophosphate (PRPP) via the transfer of pyrophosphoryl group from ATP to 1-hydroxyl of ribose-5-phosphate (Rib-5-P).
  Evidence for the pathway: by sequence model

Sub-pathway: 5-phospho-alpha-D-ribose 1-diphosphate from D-ribose 5-phosphate (route II)
Step 3 of 3: Ribose 1,5-bisphosphate phosphokinase PhnN, gene phnN (YPO3464), UniProt Q7CKG8, EC 2.7.4.23
  alpha-D-ribose 1,5-bisphosphate + ATP = 5-phospho-alpha-D-ribose 1-diphosphate + ADP [RHEA:20109]
  Evidence for the pathway: by sequence model
